RHEA:87743: 4-bromobenzoate + ATP + CoA = 4-bromobenzoyl-CoA + AMP + diphosphate

Left side:
- 4-bromobenzoate: CHEBI:188472; formula C7H4BrO2, charge -1
- ATP [ATP(4−)]: CHEBI:30616; formula C10H12N5O13P3, charge -4; SMILES Nc1ncnc2c1ncn2[C@@H]1O[C@H](COP(=O)([O-])OP(=O)([O-])OP(=O)([O-])[O-])[C@@H](O)[C@H]1O
- CoA [coenzyme A(4−)]: CHEBI:57287; formula C21H32N7O16P3S, charge -4; SMILES CC(C)(COP(=O)([O-])OP(=O)([O-])OC[C@H]1O[C@@H](n2cnc3c(N)ncnc32)[C@H](O)[C@@H]1OP(=O)([O-])[O-])[C@@H](O)C(=O)NCCC(=O)NCCS
Right side:
- 4-bromobenzoyl-CoA [4-bromobenzoyl-CoA(4−)]: CHEBI:188476; formula C28H35BrN7O17P3S, charge -4
- AMP [adenosine 5'-monophosphate(2−)]: CHEBI:456215; formula C10H12N5O7P, charge -2; SMILES Nc1ncnc2c1ncn2[C@@H]1O[C@H](COP(=O)([O-])[O-])[C@@H](O)[C@H]1O
- diphosphate [diphosphate(3−)]: CHEBI:33019; formula HO7P2, charge -3; SMILES O=P([O-])([O-])OP(=O)([O-])O
Status: approved, chemically balanced.

Literature: PMID:15068371
